Reaction: D-Glucosamine 1-phosphate <-> D-Glucosamine 6-phosphate (SABIO-RK)

Escherichia coli: phosphoglucosamine mutase (EC 5.4.2.10), glmM (P31120). Source: Reaction mechanism of phosphoglucosamine mutase from Escherichia coli (PMID 10231382).
  - D-Glucosamine 1-phosphate => D-Glucosamine 6-phosphate; cofactor Glucosamine 1,6-diphosphate; rate law Ping Pong Bi Bi; recombinant; pH 8, 37 °C; Km(D-Glucosamine 1-phosphate) 8e-05 M, concentration(D-Glucosamine 1-phosphate) 4e-05 to 0.0004 M, Km(Glucosamine 1,6-diphosphate) 0.0003 M, concentration(Glucosamine 1,6-diphosphate) 0.00015 to 0.0012 M, concentration(unknown compound) 0.0008 mg/ml
  - D-Glucosamine 6-phosphate => D-Glucosamine 1-phosphate; cofactor Glucosamine 1,6-diphosphate; rate law Ping Pong Bi Bi; recombinant; pH 8, 37 °C; concentration(D-Glucosamine 1-phosphate) 5e-05 to 0.0005 M, kcat 7.9 s^-1, concentration(Glucosamine 1,6-diphosphate) 5e-05 to 0.0005 M, Vmax 0.0001667 mol s^-1 g^-1, Km(Glucosamine 1,6-diphosphate) 8e-05 M, Km(D-Glucosamine 6-phosphate) 5e-05 M, concentration(unknown compound) 0.001 to 0.01 mg/ml
  - D-Glucosamine 6-phosphate => D-Glucosamine 1-phosphate; cofactor Glucosamine 1,6-diphosphate; rate law Ping Pong Bi Bi; recombinant; pH 8, 37 °C; concentration(unknown compound) 0.001 to 0.01 mg/ml, concentration(D-Glucosamine 1-phosphate) 5e-05 to 0.0005 M, Vmax 5e-05 mol s^-1 g^-1, kcat 2.417 s^-1, concentration(Glucosamine 1,6-diphosphate) 5e-05 to 0.0005 M